TTT (Triple T (TELO2, TTI1, TTI2))
Signalling relations curated in SPIKE. Organism: Homo sapiens.
TTI1 and TTI2 (C8orf41) exist in multiple complexes, including a 2-MDa complex with TEL2 (telomeremaintenance 2), called the Triple T complex, and phosphoinositide-3-kinase-related protein kinases (PIKKs) such
as ataxia telangiectasia-mutated (ATM).

Complex with members: TELO2, TTI1
Interacts with: ATM [PMID 20810650]; PRKDC [PMID 20810650]